Pyruvate fermentation to lactate in Clostridium botulinum (strain Okra / Type B1)

Class: Fermentation

Sub-pathway: (S)-lactate from pyruvate
Step 1 of 1: L-lactate dehydrogenase, gene ldh (CLD_3035), UniProt B1IKX1, EC 1.1.1.27
  (S)-lactate + NAD(+) = pyruvate + NADH + H(+) [RHEA:23444]
  Location: Cytoplasm
  Function: Catalyzes the conversion of lactate to pyruvate.
  Evidence for the pathway: by sequence model
